ppt1, palmitoyl-protein thioesterase 1 (ceroid-lipofuscinosis, neuronal 1, infantile) (Danio rerio)

Lipid-related gene in the LIPID MAPS Proteome Database (LMP011771). Gene ID 406648. UniProt Q7T3C4.

Synonyms: zgc:63969; wu:fj17f04
GO function: palmitoyl-(protein) hydrolase activity (IBA)
GO process: protein depalmitoylation (IBA); receptor-mediated endocytosis (IBA)
GO component: lysosome (IBA)
Domains: Alpha/Beta hydrolase fold; Palmitoyl protein thioesterase